Metabolic reprogramming and tolerance during sepsis-induced AKI
Metabolic reprogramming and tolerance during sepsis-induced AKI. Hernando Gómez, et al. Nat Rev Nephrol. ;13(3):143-151. PMC5508527, Figure 2

During the early phase response, the Akt/mTOR complex 1 (mTORC1)/hypoxia inducible factor-1 (HIF-1α) pathway drives the induction of aerobic glycolysis by increasing the expression of glycolytic enzymes including lactate dehydrogenase (LDH), the M2 isoform of pyruvate kinase (PKM2) and pyruvate dehydrogenase kinase (PDHK). PKM2 slows the conversion of PEP to pyruvate, so forces entry of glycolysis intermediates into the pentose phosphate pathway, whereas PHDK inhibits conversion of pyruvate to acetyl-coenzyme A so blocks entry into the Krebs cycle and decreases oxidative phosphorylation (OXPHOS). Excess pyruvate is converted to lactate by LDH. During the adaptive catabolic phase, liver kinase B1 (LKB1), AMP activated protein kinase (AMPK), sirtuin 1 (Sirt1) and sirtuin 6 (Sirt6) are likely the key regulators that switch metabolism from aerobic glycolysis back to OXPHOS. Activation of AMPK leads to activation of Sirt1, which in turn activates Sirt6. Sirt6 blocks the effects of HIF-1α, thus ‘turning off’ aerobic glycolysis, whereas sirt1 and AMPK activate peroxisome proliferator-activated receptor γ co-activator 1-α (PGC-1α), which together with carnitin palmitoyltransferase 1 (Cpt1), stimulates fatty acid oxidation to reconstitute mitochondrial oxidative metabolism. PGC-1α and the activation of mitophagy by AMPK and sirt1 further promote the coordination of cellular and mitochondrial DNA transcription to trigger biogenesis. ACC, acetyl co-enzyme A carboxylase; AMP, adenosine monophosphate; ATP, adenosine triphosphate; MCP-1, monocyte chemoattractant molecule 1; NAD+, nicotinamide adenine dinucleotide (oxidized); NADH, nicotinamide adenine dinucleotide (reduced); TH17, type 17 T helper; TNF, tumour necrosis factor; Treg, regulatory T cell.

Candidate Homo sapiens genes, from OCR of the figure and alias matching: SIRT1, SIRT6, TNF
